Carotenoid biosynthesis in Cytobacillus firmus (Bacillus firmus)

Class: Carotenoid biosynthesis

Member: 4,4'-diapolycopene-4,4'-dial dehydrogenase, gene crtNc, UniProt P0DPF0, EC 1.2.99.10
  all-trans-4,4'-diapolycopene-4,4'-dial + 2 A + 2 H2O = all-trans-4,4'-diapolycopene-4,4'-dioate + 2 AH2 + 2 H(+) [RHEA:42380] PMID:25326460
  Function: Involved in the biosynthesis of the major C30 carotenoid 4,4'-diapolycopene-4,4'-dioic acid, which protects B.firmus from peroxidative reactions (PubMed:22738026). Catalyzes the oxidation of 4,4'-diapolycopene-4,4'-dial to yield 4,4'-diapolycopene-4,4'-dioic aci (PubMed:25326460).
  Evidence for the pathway: curator inference (PMID:22738026)
